Curated chemical-gene interactions, Comparative Toxicogenomics Database
Organism: Danio rerio

Interactions in context:
- METTL3 gene mutant form results in decreased abundance of the compound (PMID 28869969)

Effects on cell and tissue processes:
- [METTL3 gene mutant form results in decreased abundance of the compound] which results in decreased hematopoietic progenitor cell differentiation, in Embryo, Nonmammalian (PMID 28869969)
- [bisphenol A bis(diphenylphosphate) affects mRNA methylation] which affects the abundance of the compound, in Body Regions (PMID 37847870)

Compound: N-methyladenosine (MeSH C010223)
